N-(2-hydroxy-3-(2-cyano-3-chlorophenoxy)propyl)-1,1-dimethyl-2-(2-nephthyl)ethylamine
organism not stated, Comparative Toxicogenomics Database, MeSH C436740

Interactions in context:
- N-(2-hydroxy-3-(2-cyano-3-chlorophenoxy)propyl)-1,1-dimethyl-2-(2-nephthyl)ethylamine binds to and results in decreased activity of CASR protein (PMID 27667315)
